Pathway: N-acetylneuraminate degradation
Organism: Erwinia tasmaniensis (strain DSM 17950 / CFBP 7177 / CIP 109463 / NCPPB 4357 / Et1/99)

Class: Amino-sugar metabolism

Sub-pathway: D-fructose 6-phosphate from N-acetylneuraminate
Step 5 of 5: Glucosamine-6-phosphate deaminase, gene nagB (ETA_23310), UniProt B2VBN5, EC 3.5.99.6
  alpha-D-glucosamine 6-phosphate + H2O = beta-D-fructose 6-phosphate + NH4(+) [RHEA:12172]
  Regulation: Allosterically activated by N-acetylglucosamine 6-phosphate (GlcNAc6P).
  Evidence for the pathway: by sequence model
